Arabidopsis thaliana: enzymatic reactions outside pathways, EC 1.7

Source: AraCyc

Reactions:
- an electron-transfer quinol + nitrate + H+ => an electron-transfer quinone + H+ + nitrite + H2O (EC 1.7.5.1; RXN-11236)
   enzyme: nitrate reductase (quinone), encoded by AT4G23330
- nitrite + a reduced c-type cytochrome + 2 H+ => nitric oxide + H2O + an oxidized c-type cytochrome (EC 1.7.2.1; NITRITE-REDUCTASE-CYTOCHROME-RXN)
   enzyme: nitrite reductase (NO-forming), encoded by AT1G30910, AT5G44720
